Cystathionine (cpd00424) in ModelSEED biochemistry

formula C7H14N2O4S, charge 0, mass 222.0; SMILES [NH3+][C@H](CCSC[C@@H]([NH3+])C(=O)[O-])C(=O)[O-]; InChIKey ILRYLPWNYFXEMH-RFZPGFLSSA-N

Synonyms: D-allocystathionine; D-cystathionine

KEGG C00542; MetaCyc CPD0-1563

Formed in:
- L-Serine + Homocysteine <=> H2O + Cystathionine (rxn00953, EC 4.2.1.22)
- L-Cysteine + O-Succinyl-L-homoserine => Succinate + H+ + Cystathionine (rxn01816, EC 2.5.1.48)
- L-Cysteine + O-Acetyl-L-homoserine => Acetate + H+ + Cystathionine (rxn02302, EC 2.5.1.48)
- Cystathionine [inside] <=> Cystathionine [outside] (rxn10398)
- Homocysteine + O-Acetyl-L-serine => Acetate + H+ + Cystathionine (rxn11162)
- L-Cysteine + O-Phospho-L-homoserine => Phosphate + Cystathionine (rxn33742, EC 2.5.1.-)
- Cysteine [outside] + O-Succinyl-L-homoserine [outside] => Succinate [inside] + H+ [outside] + Cystathionine [outside] (rxn33982, EC 4.2.99.9)
Consumed in:
- H2O + Cystathionine <=> NH3 + L-Cysteine + 2-Oxobutyrate (rxn00742, EC 4.4.1.1)
- H2O + Cystathionine <=> NH3 + Pyruvate + Homocysteine (rxn00950, EC 4.4.1.8)
- H2O + Cystathionine => NH3 + 2-Oxobutyrate + Cysteine (rxn11079)
- H2O + Cystathionine <=> NH3 + Pyruvate + Homocysteine (rxn33983, EC 4.4.1.8)